Pathway: isopentenyl diphosphate biosynthesis via DXP pathway
Organism: Mycobacterium marinum (strain ATCC BAA-535 / M)

Class: Isoprenoid biosynthesis

Sub-pathway: isopentenyl diphosphate from 1-deoxy-D-xylulose 5-phosphate
Step 1 of 6: 1-deoxy-D-xylulose 5-phosphate reductoisomerase, gene dxr (MMAR_1836), UniProt B2HJP9, EC 1.1.1.267
  1-deoxy-D-xylulose 5-phosphate + NADPH + H(+) => 2-C-methyl-D-erythritol 4-phosphate + NADP(+) [RHEA:13717]
  Cofactors: Mg(2+), Mn(2+)
  Function: Catalyzes the NADPH-dependent rearrangement and reduction of 1-deoxy-D-xylulose-5-phosphate (DXP) to 2-C-methyl-D-erythritol 4-phosphate (MEP).
  Evidence for the pathway: by sequence model
Step 2 of 6: 2-C-methyl-D-erythritol 4-phosphate cytidylyltransferase, gene ispD (MMAR_5082), UniProt B2HJ23, EC 2.7.7.60
  2-C-methyl-D-erythritol 4-phosphate + CTP + H(+) = 4-CDP-2-C-methyl-D-erythritol + diphosphate [RHEA:13429]
  Evidence for the pathway: by sequence model
Step 3 of 6: 4-diphosphocytidyl-2-C-methyl-D-erythritol kinase, gene ispE (MMAR_4477), UniProt B2HDJ9, EC 2.7.1.148
  4-CDP-2-C-methyl-D-erythritol + ATP = 4-CDP-2-C-methyl-D-erythritol 2-phosphate + ADP + H(+) [RHEA:18437]
  Function: Catalyzes the phosphorylation of the position 2 hydroxy group of 4-diphosphocytidyl-2C-methyl-D-erythritol.
  Evidence for the pathway: by sequence model
Step 4 of 6: 2-C-methyl-D-erythritol 2,4-cyclodiphosphate synthase, gene ispF (MMAR_5081), UniProt B2HJ22, EC 4.6.1.12
  4-CDP-2-C-methyl-D-erythritol 2-phosphate = 2-C-methyl-D-erythritol 2,4-cyclic diphosphate + CMP [RHEA:23864]
  Cofactors: a divalent metal cation
  Function: Involved in the biosynthesis of isopentenyl diphosphate (IPP) and dimethylallyl diphosphate (DMAPP), two major building blocks of isoprenoid compounds. Catalyzes the conversion of 4-diphosphocytidyl-2-C-methyl-D-erythritol 2-phosphate (CDP-ME2P) to 2-C-methyl-D-erythritol 2,4-cyclodiphosphate (ME-CPP) with a corresponding release of cytidine 5-monophosphate (CMP).
  Evidence for the pathway: by sequence model
